Organism: Homo sapiens

Complexes listed under this subunit:
- [this subunit] x2 [PDB; PDB:4c16, PDB:6eyj, PDB:4csy]

Subunit: SELE